Equation: formate + H(+) = H2 + CO2
Left side:
- formate: CHEBI:15740; formula CHO2, charge -1; SMILES O=C[O-]
- H(+) [hydron]: CHEBI:15378; formula H, charge 1; SMILES [H+]
Right side:
- H2 [dihydrogen]: CHEBI:18276; formula H2, charge 0; SMILES [H][H]
- CO2 [carbon dioxide]: CHEBI:16526; formula CO2, charge 0; SMILES O=C=O
Reaction SMILES (left to right): [H]C(=O)[O-].[H+]>>[H][H].O=C=O
Status: approved, chemically balanced.

Literature: PMID:26833643, PMID:24337298, PMID:30186365, PMID:35859174

Enzyme classification: EC 1.17.98.5, hydrogen-dependent carbon dioxide reductase
Cross-references: EcoCyc FHLMULTI-RXN; MetaCyc FHLMULTI-RXN; MetaCyc RXN-24720
Rhea entry RHEA:27610.
